A drug group

Class:
  Dermatological agent

This drug group is Atopic dermatitis agent.
KEGG drug group DG03243

Members:
  D01272  Clobetasol propionate (JP19/USP)  <JP/US>
  D01327  Diflorasone diacetate (JP19/USP)  <JP/US>
  D02032  Betamethasone butyrate propionate (JAN)  <JP>
  D01637  Betamethasone dipropionate (JP19/USP)  <JP/US>
  D01764  Diflucortolone valerate (JP19)  <JP>
  D00325  Fluocinonide (JP19/USP/INN)  <JP/US>
  D01387  Amcinonide (JAN/USP/INN)  <JP/US>
  D00690  Mometasone furoate (JAN/USP)  <JP/US>
  D01266  Difluprednate (JAN/USAN/INN)  <JP/US>
  D01886  Hydrocortisone probutate (USAN); Hydrocortisone butyrate propionate (JAN)  <JP>
  D01357  Betamethasone valerate (JP19/USP)  <JP/US>
  D01825  Fluocinolone acetonide (JP19/USP/INN)  <JP/US>
  D01632  Dexamethasone dipropionate (USAN); Dexamethasone propionate (JAN)  <JP>
  D01948  Dexamethasone valerate (JAN)  <JP>
  D01434  Deprodone propionate (JAN)  <JP>
  D01273  Clobetasone butyrate (JAN/USAN)  <JP>
  D01619  Hydrocortisone butyrate (JP19/USP)  <JP/US>
  D00983  Triamcinolone acetonide (JP19/USP)  <JP/US>
  D01820  Alclometasone dipropionate (JAN/USP)  <JP/US>
  D00292  Dexamethasone (JP19/USP/INN)  <JP/US>
  D03301  Prednisolone valerate acetate (JAN)  <JP>
  D08733  Dexamethasone and glyteer  <JP>
  D00244  Betamethasone (JP19/USP/INN)  <JP>
  D00407  Methylprednisolone (JP19/USP/INN)  <JP/US>
  D00385  Triamcinolone (JP19/USP/INN)  <JP>
  D00088  Hydrocortisone (JP19/USP/INN)  <JP/US>
  D00973  Cortisone acetate (JP19/USP)  <JP/US>
  D00975  Dexamethasone sodium phosphate (JAN/USP)  <JP/US>
  D00979  Methylprednisolone acetate (JAN/USP)  <JP/US>
  D01239  Prednisolone sodium succinate (JP19/USP)  <JP>
  D00978  Hydrocortisone sodium succinate (JP19/USP)  <JP/US>
  D01122  Ibuprofen piconol (JP19/USAN)  <JP>
  D00452  Suprofen (JAN/USP/INN)
  D01823  Ufenamate (JAN/INN)  <JP>
  D01594  Bendazac (JAN/USAN/INN)  <JP>
  D00107  Tacrolimus (USP/INN); Tacrolimus hydrate (JP19)  <JP/US>
  D00184  Cyclosporine (USP); Ciclosporin (JP19)  <JP/US>
  D11046  Delgocitinib (JAN/USAN/INN)  <JP/US>
  D10308  Baricitinib (JAN/USAN/INN)  <JP/US>
  D11048  Upadacitinib hydrate (JAN)  <JP/US>
  D11400  Abrocitinib (JAN/USAN)  <JP/US>
  D11314  Difamilast (JAN/USAN)  <JP/US>
  D10354  Dupilumab (USAN/INN); Dupilumab (genetical recombination) (JAN)  <JP/US>
  D11080  Nemolizumab (USAN/INN); Nemolizumab (genetical recombination) (JAN)  <JP/US>
  D01192  Olopatadine hydrochloride (JP19/USP)  <JP/US>
  D01324  Mequitazine (JP19/INN)  <JP>
  D01773  Oxatomide (JAN/USAN/INN)  <JP>
  D00664  Cetirizine hydrochloride (JP19/USP)  <JP/US>
  D08118  Levocetirizine dihydrochloride (USP); Levocetirizine hydrochloride (JAN)  <JP/US>
  D00364  Loratadine (JAN/USP/INN)  <JP/US>
  D00659  Azelastine hydrochloride (JP19/USP)  <JP/US>
  D01478  Ebastine (JP19/USAN/INN)  <JP>
  D01713  Epinastine hydrochloride (JAN)  <JP/US>
  D00671  Fexofenadine hydrochloride (JP19/USP)  <JP>
  D03693  Desloratadine (JAN/USP/INN)  <JP/US>
  D08497  Rupatadine fumarate (JAN/USAN)  <JP>
  D09570  Bilastine (JAN/INN)  <JP>
  D02249  Emedastine difumarate (JP19/USP)  <JP>
  D01096  Hydroxyzine pamoate (JP19/USP)  <JP/US>
  D01654  Bepotastine besylate (USAN); Bepotastine besilate (JP19)  <JP/US>
  D02027  Tranilast (JP19/USAN/INN)  <JP>
  D01423  Suplatast tosilate (JAN/INN)  <JP>
  D08806  Histamine dihydrochloride and human normal immunoglobulin  <JP>
  D00006  Pyridoxal phosphate hydrate (JP19)  <JP>
  D00023  Urea (JP19/USP)  <JP>
